Curated chemical-gene interactions, Comparative Toxicogenomics Database
Organism: Homo sapiens

The compound results in decreased phosphorylation of protein:
- HSPB1 (PMID 20332019)

The compound results in increased expression of mRNA:
- HSPB1 (PMID 20332019)

The compound results in increased expression of protein:
- HSPB1 (PMID 20332019)

The compound results in decreased expression of protein:
- PSMB2 (PMID 20332019)

Interactions in context:
- the compound inhibits the reaction [CACNA1G protein results in increased transport of Barium] (PMID 12163980)

Compound: Neodymium (MeSH D009354)
